One subsystem of iECD_1391, a genome-scale metabolic model of Escherichia coli BL21(DE3): 5 reactions and 1 gene.

- H+ [periplasm] + S-Methyl-L-methionine [periplasm] → H+ [cytosol] + S-Methyl-L-methionine [cytosol]. S-methylmethionine permease (periplasm), no gene assigned. MetaNetX MNXR101658.
- H+ [periplasm] + Xanthosine [periplasm] ⇌ H+ [cytosol] + Xanthosine [cytosol]. Xanthosine transport via proton symport (periplasm), no gene assigned. Rhea 28940, 28942; MetaNetX MNXR105246.
- H+ [periplasm] + Uridine [periplasm] ⇌ H+ [cytosol] + Uridine [cytosol]. Uridine transport in via proton symport (periplasm), no gene assigned. Rhea 29953, 29954; MetaNetX MNXR105166.
- H+ [cytosol] + Indole [cytosol] → H+ [periplasm] + Indole [periplasm]. Indole transport via proton symport, irreversible (periplasm), encoded by acrA. Rhea 29228, 29227; MetaNetX MNXR100835.
- Cytidine [periplasm] + H+ [periplasm] ⇌ Cytidine [cytosol] + H+ [cytosol]. Cytidine transport in via proton symport (periplasm), no gene assigned. Rhea 29986, 29984; MetaNetX MNXR97044.

Subsystem: Transport; Inner Membrane